Spermidine biosynthetic process (Mouse)
Organism: Mus musculus
Type: Gene Ontology causal activity model
Gene products: Amd1, Odc1, Srm

Steps, upstream to downstream:
1. adenosylmethionine decarboxylase activity, enabled by Amd1 [direct assay: PMID 9620866]
   S-adenosyl-L-methionine zwitterion => carbon dioxide + S-adenosylmethioninaminium
   occurs in: cytosol [PMID 16153183]
   part of: spermidine biosynthetic process [PMID 11856372, PMID 22391449]
   provides input for step 3 (Srm spermidine synthase activity)

2. ornithine decarboxylase activity, enabled by Odc1 [direct assay: PMID 8328969]
   L-ornithinium(1+) => carbon dioxide + 1,4-butanediammonium
   occurs in: cytosol [PMID 16916800]
   part of: spermidine biosynthetic process [PMID 21809076, PMID 6796085]
   provides input for step 3 (Srm spermidine synthase activity)

3. spermidine synthase activity, enabled by Srm
   1,4-butanediammonium + S-adenosylmethioninaminium => 5'-S-methyl-5'-thioadenosine + spermidine(3+)
   occurs in: cytosol [PMID 21809077]
   part of: spermidine biosynthetic process [PMID 21809076]